Organism: Escherichia coli K-12 MG1655
EC: 6.3.2.14, 6.2.1.71
General function: Involved in catalytic activity
Specific function: Activates the carboxylate group of 2,3-dihydroxy- benzoate (2,3-DHB), via ATP-dependent PPi exchange reactions, to the acyladenylate. Then, catalyzes the acylation of holo-entB with 2,3-DHB adenylate, preparing that molecule for amide bond formation with L-serine

Reactions
6 Adenosine triphosphate + 3 L-Serine + 3 2,3-Dihydroxybenzoic acid => 6 Adenosine monophosphate + enterobactin + 6 Pyrophosphate + 3 Hydrogen ion
(2,3-Dihydroxybenzoyl)adenylic acid + a holo-[EntB isochorismatase/aryl-carrier protein] => a 2,3-dihydroxybenzoyl-[EntB isochorismatase/aryl-carrier protein] + Adenosine monophosphate + Hydrogen ion

Pathways
Biosynthesis of siderophore group nonribosomal peptides (PW000760); Enterobactin Biosynthesis (PW002048); Biosynthesis of siderophore group nonribosomal peptides (ec01053)

Metabolites
(2,3-Dihydroxybenzoyl)adenylic acid; 2,3-Dihydroxybenzoic acid; 2-Pyrocatechuic acid; Adenosine monophosphate; Adenosine triphosphate; Hydrogen ion; L-Serine; Pyrophosphate

Gene Ontology
Function: (2,3-dihydroxybenzoyl)adenylate synthase activity; adenylyltransferase activity; catalytic activity; nucleotidyltransferase activity; transferase activity; transferase activity, transferring phosphorus-containing groups
Process: cellular metabolic process; cofactor metabolic process; metabolic process; siderophore biosynthetic process; siderophore metabolic process

References
PMID 9278503, PMID 9214294, PMID 16738553, PMID 2521622, PMID 2110093, PMID 2525505

Protein: Enterobactin synthase component E (entE, b0594, UniProt P10378); also called Enterochelin synthase E, 2,3-dihydroxybenzoate-AMP ligase, Dihydroxybenzoic acid-activating enzyme, S-dihydroxybenzoyltransferase